VEGF transcriptional complex

Organism: Homo sapiens

Subunits:
DNA-(apurinic or apyrimidinic site) lyase (APEX1, UniProt P27695), EC 3.1.-.-; 4.2.99.18. Repairs oxidative DNA damages in vitro. May have a role in protection against cell lethality and suppression of mutations. Removes the blocking groups from the 3'-termini of the DNA strand breaks generated by ionizing radiations and bleomycin
Hypoxia-inducible factor 1-alpha (HIF1A, UniProt Q16665). Functions as a master transcriptional regulator of the adaptive response to hypoxia. Under hypoxic conditions, activates the transcription of over 40 genes, including erythropoietin, glucose transporters, glycolytic enzymes, vascular endothelial growth factor, HILPDA, and other genes whose protein products increase oxygen delivery or facilitate metabolic adaptation to hypoxia. Plays an essential role in embryonic vascularization, tumor angiogenesis and pathophysiology of ischemic disease. Heterodimerizes with ARNT; heterodimer binds to core DNA sequence 5'-TACGTG-3' within the hypoxia response element (HRE) of target gene promoters (By similarity). Activation requires recruitment of transcriptional coactivators such as CREBBP and EP300. Activity is enhanced by interaction with both, NCOA1 or NCOA2. Interaction with redox regulatory protein APEX seems to activate CTAD and potentiates activation by NCOA1 and CREBBP. Involved in the axonal distribution and transport of mitochondria in neurons during hypoxia.
Signal transducer and activator of transcription 3 (STAT3, UniProt P40763). Signal transducer and transcription activator that mediates cellular responses to interleukins, KITLG/SCF and other growth factors. May mediate cellular responses to activated FGFR1, FGFR2, FGFR3 and FGFR4. Binds to the interleukin-6 (IL-6)-responsive elements identified in the promoters of various acute-phase protein genes. Activated by IL31 through IL31RA. Cytoplasmic STAT3 represses macroautophagy by inhibiting EIF2AK2/PKR activity. Plays an important role in host defense in methicillin-resistant S.aureus lung infection by regulating the expression of the antimicrobial lectin REG3G (By similarity).
Cbp/p300-interacting transactivator 2 (CITED2, UniProt Q99967). Transcriptional coactivator of the p300/CBP-mediated trancription complex. Acts as a bridge, linking TFAP2 transcription factors and the p300/CBP transcriptional coactivator complex in order to stimulate TFAP2-mediated transcriptional activation. Positively regulates TGF-beta signaling through its association with the SMAD/p300/CBP-mediated transcriptional coactivator complex. Stimulates the peroxisome proliferator-activated receptors PPARA transcriptional activity. Enhances estrogen-dependent transactivation mediated by estrogen receptors. Acts also as a transcriptional corepressor; interferes with the binding of the transcription factors HIF1A or STAT2 and the p300/CBP transcriptional coactivator complex. Participates in sex determination and early gonad development by stimulating transcription activation of SRY. Plays a role in controlling left-right patterning during embryogenesis; potentiates transcriptional activation of NODAL-mediated gene transcription in the left lateral plate mesoderm (LPM). Plays an essential role in differentiation of the adrenal cortex from the adrenogonadal primordium (AGP); stimulates WT1-mediated transcription activation thereby up-regulating the nuclear hormone receptor NR5A1 promoter activity. Associates with chromatin to the PITX2 P1 promoter region.